Prenol-45n teichoic acid (cpd15661) in ModelSEED biochemistry

formula C206H386N2O242P47, charge -47, mass 8215.0

Synonyms: 45(Phosphoglyceryl)-N-Acetyl-beta-D-mannosaminyl-1,4-N-acetyl-D-glucosaminyldiphosphoundecaprenol

BiGG prenoN_acid

Formed in:
- 45 CDPglycerol + N-Acetyl-beta-D-mannosaminyl-1,4-N-acetyl-D- glucosaminyldiphosphoundecaprenol <=> 45 CMP + 45 H+ + Prenol-45n teichoic acid (rxn10192, EC 2.7.8.12)
Consumed in:
- 45 ATP + 45 D-Alanine + Prenol-45n teichoic acid <=> 45 PPi + 45 AMP + 45 H+ + Prenol-45n teichoic acid-alanine substituted (rxn10191, EC 6.1.1.13)
- 45 UDP-glucose + Prenol-45n teichoic acid <=> 45 UDP + 45 H+ + Prenol-45n teichoic acid-glucose substituted (rxn10193, EC 2.4.1.52)
- Prenol-45n teichoic acid + Peptidoglycan polymer (n-1 subunits) <=> H+ + Undecaprenylphosphate + glycerol teichoic acid (n=45), linked, unsubstituted (rxn10194, EC 3.6.3.40)